BREAKFIELD_PREDICTED_XXX-MIR846X4
Arabidopsis thaliana, PlantGSEA

Predicted targets of ath-miR846 according to Breakfield et al., Genome Research 2011.

Collection: other

Genes (19):
AT3G33530, AT1G52070, AT2G25980, ENDO5, AT1G08040, AT1G52060, AT1G52050, AT1G61230, AT5G38540, AT5G28520, AT1G57570, AT5G49850, AT5G38550, AT1G60070, AT1G52110, AT1G52130, AT5G49870, AT1G33790, MIR846
